Pathway: L-isoleucine biosynthesis
Organism: Clavibacter sepedonicus (Clavibacter michiganensis subsp. sepedonicus)

Class: Amino-acid biosynthesis

Sub-pathway: L-isoleucine from 2-oxobutanoate
Step 2 of 4: Ketol-acid reductoisomerase (NADP(+)), gene ilvC (CMS1416), UniProt B0RIN6, EC 1.1.1.86
  (2R)-2,3-dihydroxy-3-methylbutanoate + NADP(+) = (2S)-2-acetolactate + NADPH + H(+) [RHEA:22068]
  (2R,3R)-2,3-dihydroxy-3-methylpentanoate + NADP(+) = (S)-2-ethyl-2-hydroxy-3-oxobutanoate + NADPH + H(+) [RHEA:13493]
  Cofactors: Mg(2+)
  Function: Involved in the biosynthesis of branched-chain amino acids (BCAA). Catalyzes an alkyl-migration followed by a ketol-acid reduction of (S)-2-acetolactate (S2AL) to yield (R)-2,3-dihydroxy-isovalerate. In the isomerase reaction, S2AL is rearranged via a Mg-dependent methyl migration to produce 3-hydroxy-3-methyl-2-ketobutyrate (HMKB). In the reductase reaction, this 2-ketoacid undergoes a metal-dependent reduction by NADPH to yield (R)-2,3-dihydroxy-isovalerate.
  Evidence for the pathway: by sequence model
Step 3 of 4: Dihydroxy-acid dehydratase, gene ilvD (CMS1413), UniProt B0RIN3, EC 4.2.1.9
  (2R)-2,3-dihydroxy-3-methylbutanoate => 3-methyl-2-oxobutanoate + H2O [RHEA:24809]
  (2R,3R)-2,3-dihydroxy-3-methylpentanoate => (S)-3-methyl-2-oxopentanoate + H2O [RHEA:27694]
  Cofactors: [2Fe-2S] cluster, Mg(2+)
  Function: Functions in the biosynthesis of branched-chain amino acids. Catalyzes the dehydration of (2R,3R)-2,3-dihydroxy-3-methylpentanoate (2,3-dihydroxy-3-methylvalerate) into 2-oxo-3-methylpentanoate (2-oxo-3-methylvalerate) and of (2R)-2,3-dihydroxy-3-methylbutanoate (2,3-dihydroxyisovalerate) into 2-oxo-3-methylbutanoate (2-oxoisovalerate), the penultimate precursor to L-isoleucine and L-valine, respectively.
  Evidence for the pathway: by sequence model
